MNXR200232: reaction in the MetaNetX namespace

Reaction: 3-alpha-D-mannopyranosyl-alpha-D-mannopyranose (MNXM4325) + H2O (WATER) = 2 beta-D-mannose (MNXM731842)
Mass and charge balanced.
Compounds:
- 3-alpha-D-mannopyranosyl-alpha-D-mannopyranose (MNXM4325; chebi:61663), C12H22O11, charge 0, SMILES OC[C@H]1O[C@H](O[C@@H]2[C@H](O)[C@@H](O)O[C@H](CO)[C@H]2O)[C@@H](O)[C@@H](O)[C@@H]1O
- H2O (WATER; mnx:WATER), H2O, charge 0, SMILES [H]O[H]
- beta-D-mannose (MNXM731842; chebi:28563), C6H12O6, charge 0, SMILES OC[C@H]1O[C@@H](O)[C@@H](O)[C@@H](O)[C@@H]1O
EC numbers: 3.2.1

The same reaction in each source database:
- MetaCyc RXN-23724: alpha-D-mannopyranosyl-(1,3)-alpha-D-mannopyranose + H2O => 2 beta-D-mannopyranose
